TNA1 (SGD:S000003492)
Organism: Saccharomyces cerevisiae S288C
Type: Gene Ontology causal activity model

Annotated activities:
- TNA1 acts in quinolinic acid transmembrane transport [PMID 23457190]
- TNA1 acts in carboxylic acid transport [PMID 10869563]
- TNA1 has nicotinate transmembrane transporter activity [PMID 10869563]
Other statements:
- TNA1 (located in cell periphery) [PMID 26928762]
- TNA1 (located in cortical endoplasmic reticulum) [PMID 34498791]
- TNA1 (located in endoplasmic reticulum) [PMID 34498791]
- TNA1 (located in fungal-type vacuole) [PMID 26928762]
- TNA1 (located in mitochondrion) [PMID 14576278]
- TNA1 (located in mitochondrion) [PMID 16823961]
- TNA1 (located in plasma membrane) [PMID 34498791]